# 50S ribosomal protein L35 Ribosomal protein A (rpmI, PA2742)

Organism: Pseudomonas aeruginosa PAO1
Location: Cytoplasmic
General function: cellular protein metabolic process, translation
Specific function: structural constituent of ribosome